THRB (Homo sapiens): relations recorded in PhosphoSitePlus

THRB has its phosphorylation controlled by MAPK1 [PMID 12809513]; MAPK3 [PMID 12809513]; SRC [PMID 25275301, 27254276].
THRB has its state changed by SRC [PMID 22227104, 25275301, 27254276].